43 kDa receptor-associated protein of the synapse (RAPSN, UniProt Q13702)

Organism: Homo sapiens

Function
Postsynaptic protein required for clustering of nicotinic acetylcholine receptors (nAChRs) at the neuromuscular junction. It may link the receptor to the underlying postsynaptic cytoskeleton, possibly by direct association with actin or spectrin.

Regulation
Cholinergic Receptor activates (+) 43 kDa receptor-associated protein of the synapse